MAP3K1 (mitogen-activated protein kinase kinase kinase 1)
Mus musculus, Phospho.ELM

Substrates and sites (2):
- Map2k1 (mitogen-activated protein kinase kinase 1): T292 DAAETPPRPRTPGRPLSSYGM; PMID 8019005
- P53349: T1381 GAAARLASKGTGAGEFQGQLL; T1393 AGEFQGQLLGTIAFMAPEVLR; PMID 9065412, 9078260
